MNXR117232: reaction in the MetaNetX namespace

Reaction: 4alpha-hydroxymethyl-ergosta-7,24(24(1))-dien-3beta-ol (MNXM10263) + 2 an oxidized b-type cytochrome (MNXM726594) + H2O (WATER) = 24-methylidenelophenol (MNXM1371336) + 2 a reduced b-type cytochrome (MNXM726611) + O2 (MNXM735438)
Not balanced or not checked.
Compounds:
- 4alpha-hydroxymethyl-ergosta-7,24(24(1))-dien-3beta-ol (MNXM10263; chebi:142848), C29H48O2, charge 0, SMILES C=C(CC[C@@H](C)[C@H]1CC[C@H]2C3=CC[C@H]4[C@H](CO)[C@@H](O)CC[C@]4(C)[C@H]3CC[C@]12C)C(C)C
- an oxidized b-type cytochrome (MNXM726594; metacycM:Cytochromes-B-Oxidized), C34H30FeN4O4*, charge -1, SMILES [*][Fe-]123N4C5=CC6=[N+]1C(=CC1=C(C=C)C(C)=C(C=C7C(C)=C(CCC(=O)[O-])C(=[N+]72)C=C4C(CCC(=O)[O-])=C5C)N13)C(C)=C6C=C
- H2O (WATER; mnx:WATER), H2O, charge 0, SMILES [H]O[H]
- 24-methylidenelophenol (MNXM1371336; chebi:29107), C29H48O, charge 0, SMILES C=C(CC[C@@H](C)[C@H]1CC[C@H]2C3=CC[C@H]4[C@H](C)[C@@H](O)CC[C@]4(C)[C@H]3CC[C@]12C)C(C)C
- a reduced b-type cytochrome (MNXM726611; metacycM:Cytochromes-B-Reduced), C34H30FeN4O4*, charge -2, SMILES [*][Fe-2]123N4C5=CC6=[N+]1C(=CC1=C(C=C)C(C)=C(C=C7C(C)=C(CCC(=O)[O-])C(=[N+]72)C=C4C(CCC(=O)[O-])=C5C)N13)C(C)=C6C=C
- O2 (MNXM735438; chebi:15379), O2, charge 0, SMILES O=O

The same reaction in each source database:
- MetaCyc RXN-11930: 24-methylidenelophenol + dioxygen + 2 a ferrocytochrome b5 + 2 H+ => 4alpha-hydroxymethyl-ergosta-7,24(241)-dien-3beta-ol + 2 a ferricytochrome b5 + H2O
